SynGO synapse annotation of Egln1
Organism: Mus musculus
Type: Gene Ontology causal activity model
Rationale: Complicated story: Egl nine homolog 1; PHD2 is a oxygen sensor that is known to hydroxylate proline residues in target proteins. The E3 ubiquitin ligase von Hippel-Lindau (VHL) is known to ubiquitinate these hydroxylated proteins triggering proteasomal degradation. This paper shows that Egl nine homolog 1; PHD2 is involved in the remodelling of dendritic spines. This remodeling involves proline-hydroxylation of Filamin and its degradation via VHL. Fig.3: "Phd2 Silencing Impairs Dendritic Spine Maturation" - "At 14 DIV, Phd2 silencing reduced dendritic protrusion density and the frequency of spines with a head, whereas it increased protrusion length (Figures 3C, 3D, and 3G-3I). Hypoxia did not further alter these parameters in Phd2-silenced MHNs (Figures 3E-3I)...Phd2 silencing also impaired synaptic density, as revealed by the reduced number of vGlut1+/PSD-95+ co-clusters (Figures 3J-3L) and synaptophysin+ clusters (Figures S4M-S4Q)." Fig.3: "Loss of PHD2 Impairs Dendritic Spine Maturation" - "Compared with control RFP+ neurons, YFP+ or CFP+ PHD2-deficient cells had reduced protrusion density and increased protrusion length (Figure S4U). Similar results were obtained in MNHs from mice lacking PHD2 in neurons (PHD2NKO) (Figures 3M-3Q; Figure S4V). " - "Thus, PHD2-mediated hydroxylation is required to induce dendritic spine maturation." Fig.3: "Phd2 Regulates Dendritic Spine and Synaptic Density In Vivo" - "Analysis of dendritic spines in the hippocampal CA1 region on postnatal day 15 (P15) revealed that spine density was reduced in shPhd2 neurons in vivo (Figure 3T; Figures S6A and S6B)." Fig.4: - "FLNA Is Expressed in Dendritic Filopodia and Spines" - "FLNA Is Stabilized by Hypoxia, DMOG, or PHD2 Knockdown" Fig.5: - "PHD2 Interacts with Domains D21-D23 of FLNA" - "PHD2 Hydroxylates Proline Residues P2309 and P2316 in FLNA" Fig.6: - "VHL Regulates FLNA Protein Levels" - "VHL Ubiquitinates FLNA" Fig.7: - "FLNA Levels Determine Dendritic Spine Morphology" - "We explored whether Flna silencing reverted the phenotype induced by silencing Phd2. We co-transfected MHNs with tdT together with scr or Flna-specific shRNA (shFlna) alone or together with shPhd2. shFlna reduced FLNA protein levels by 59% ± 8% (n = 3, p < 0.05). Silencing of Flna in MHNs alone increased protrusion length without affecting the protrusion density or the number of spines with a head (Figures 7M-7S). However, in Phd2-silenced MHNs, Flna silencing largely prevented the switch to a more immature spine phenotype (Figures 7M-7S). Thus, FLNA is required for the spine morphology changes induced by PHD2 knockdown." 19/3/2018 Pim - Since the Egl nine homolog 1; PHD2 protein is a O2 sensor that becomes active upon hypoxia, I have used the 'modification term. Since the effect on actin is not shown but implied I have not annotated to 'modification of the postsynaptic actin cytoskeleton'.. Experimental description: - "We prepared postsynaptic density (PSD) fractions from 2-week-old wild-type (WT) mice" - Dissociated cultures are of rat and mouse species (both were tested and reported to give comparable results)
Gene products: Egln1

Annotated activities:
1. activity of Egln1 [PMID 26972007]
   part of: regulation of modification of postsynaptic structure (occurs in glutamatergic synapse (part of hippocampal formation)) [PMID 26972007]